ube2nb (ZFIN:ZDB-GENE-040426-1291)
Organism: Danio rerio
Type: Gene Ontology causal activity model

Annotated activities:
- ube2nb acts causally upstream of or within DNA damage response [direct assay: PMID 20556485]